EC 4.3.1.20: erythro-3-hydroxy-L-aspartate ammonia-lyase

Other names: 3-hydroxyaspartate dehydratase; erythro-3-hydroxyaspartate dehydratase; erythro-3-hydroxy-Ls-aspartate hydro-lyase (deaminating); erythro-beta-hydroxyaspartate dehydratase
Class: Lyases (EC 4.-.-.-) > Carbon-nitrogen lyases (EC 4.3.-.-) > Ammonia-lyases (EC 4.3.1.-)
Reaction catalysed:
- (3R)-3-hydroxy-L-aspartate = oxaloacetate + NH4(+)
Rhea reactions: (3R)-3-hydroxy-L-aspartate = oxaloacetate + NH4(+) (RHEA:19757)
Comments:
- The enzyme, which was characterized from the bacterium Paracoccus denitrificans NCIMB 8944, is highly specific for the L-isomer of erythro-3-hydroxyaspartate.
- Different from EC 4.3.1.16 and EC 4.3.1.27.
- Requires a divalent cation such as Mn(2+), Mg(2+), or Ca(2+).
- Formerly EC 4.2.1.38.
